Ortholog: methyl jasmonate esterase
KEGG ortholog K27291
Symbol: MJE
EC: 3.1.1.-

## Functional classification
  KEGG Orthology (KO) > Not Included in Pathway or Brite > Unclassified: metabolism > Enzymes with EC numbers

## Cross-references
  GO: 0080032

## References
  Zhao N et al. VvMJE1 of the grapevine (Vitis vinifera) VvMES methylesterase family encodes for methyl jasmonate esterase and has a role in stress response. Plant Physiol Biochem 102:125-32 (2016) PMID:26934101
